MNXR169261: reaction in the MetaNetX namespace

Reaction: reduced [NADPH--hemoprotein reductase] + 12-hydroxy-(5Z,8Z,10E,14Z)-eicosatetraenoate + O2 = oxidized [NADPH--hemoprotein reductase] + 12,20-dihydroxy-(5Z,8Z,10E,14Z)-eicosatetraenoate + H2O
Not balanced or not checked.
Compounds:
- reduced [NADPH--hemoprotein reductase] (MNXM1090405; rheaG:11964)
- 12-hydroxy-(5Z,8Z,10E,14Z)-eicosatetraenoate (MNXM728285; chebi:90718), C20H31O3, charge -1, SMILES CCCCC/C=C\CC(O)/C=C/C=C\C/C=C\CCCC(=O)[O-]
- O2 (MNXM735438; chebi:15379), O2, charge 0, SMILES O=O
- oxidized [NADPH--hemoprotein reductase] (MNXM1090406; rheaG:11965)
- 12,20-dihydroxy-(5Z,8Z,10E,14Z)-eicosatetraenoate (MNXM729329; chebi:90719), C20H31O4, charge -1, SMILES O=C([O-])CCC/C=C\C/C=C\C=C\C(O)C/C=C\CCCCCO
- H2O (WATER; mnx:WATER), H2O, charge 0, SMILES [H]O[H]

The same reaction in each source database:
- Rhea 48664: 12-hydroxy-(5Z,8Z,10E,14Z)-eicosatetraenoate + reduced [NADPH--hemoprotein reductase] + O2 = 12,20-dihydroxy-(5Z,8Z,10E,14Z)-eicosatetraenoate + oxidized [NADPH--hemoprotein reductase] + H2O + H(+)
